NTN4: pathway-derived functional interactions
Reactome functional interaction network. Organism: Homo sapiens.

NTN4 acts on [catalysis, same complex] FYN.
NTN4 is acted on by [catalysis, same complex, shared input] PTK2, PTK2B.
NTN4 is functionally linked, without direction, to [same complex, shared input] ACTB, ACTBL2, ACTG1, ACTN1, ACTN2, ACTN4, CAV1, DCC, DMBT1, FLNA, FLNB, ITGA1, ITGA10, ITGA11, ITGA2, ITGA2B, ITGA3, ITGA4, ITGA5, ITGA6, ITGA7, ITGA8, ITGA9, ITGAD, ITGAE, ITGAL, ITGAM, ITGAV, ITGAX, ITGB1, ITGB2, ITGB4, ITGB5, ITGB6, ITGB7, ITGB8, ITGBL1, LAMA1, LAMA2, LAMA3, LAMA4, LAMA5, LAMB1, LAMB2, LAMC1, LAMC3, UNC5A, VCL.
NTN4 is functionally linked, without direction, to [same complex] COL10A1, COL11A1, COL11A2, COL12A1, COL13A1, COL14A1, COL15A1, COL16A1, COL17A1, COL1A1, COL1A2, COL20A1, COL27A1, COL2A1, COL3A1, COL4A1, COL4A2, COL4A3, COL4A4, COL4A5, COL4A6, COL5A1, COL5A2, COL5A3, COL6A1, COL6A2, COL6A3, COL8A1, COL8A2, COL9A1, COL9A2, COL9A3, FN1.
NTN4 is functionally linked, without direction, to [shared input] LIMS1, PARVA, PARVB.